Text mining of the figure suggests these Homo sapiens genes: SUFU, GLI2, PTCH1, BOC, SHH, GAS1, EVC, GPR161, SMO, KIF7, GSK3B, GLI3

Caption: A simple diagrammatic representation of the (known) key events in Shh signaling at the primary cilium. In the absence of signal (OFF), Ptch1 accumulates at the ciliary membrane and represses Smo. GLI proteins are sequestered by Kif7 and Suppressor-of-fused (SuFu), and phosphorylated through the activity of Gpr161, PKA, CK1 and GSK3B. The phosphorylated GLI proteins are proteolytically processed into truncated repressor forms, which act to inhibit transcriptional activation of the pathway. The signaling pathway is activated (ON) through the binding of Shh to Ptch1, which is facilitated by Cdo, Boc and Gas1 co-receptors. The receptor complex is internalized and degraded, which leads to the accumulation of Smo in the ciliary membrane, where it is phosphorylated and interacts with Ellis-van Creveld (EvC) proteins in the basal component of the cilium. The Kif7, SuFu, and GLI complex moves to the tip of the cilium where GLI is concentrated and then transported back to the cytosol where it enters the nucleus as a full length activator of transcriptional targets.
Paper: Sonic Hedgehog Signaling and Development of the Dentition. Maisa Seppala, et al. J Dev Biol. 2017 Jun;5(2):6. PMC5831762, F2
Pathway figure: Simple diagrammatic representation of the (known) key events in Shh signaling at the primary cilium
